Interactive effects of MSC and AML cells on each other
Mesenchymal stem cells in the bone marrow microenvironment: a double-edged sword for AML. Mohamed J. Saadh, et al. J Cancer Res Clin Oncol. 2025 Jun 21;151(6). PMC12181099, F1

Interactive effects of MSC and AML cells on each other. This schematic illustration highlights the inhibitory and supportive effects of MSCs on leukemia cells. The blue lines represent supportive effects that promote the survival and proliferation of AML cells, while the red lines indicate the inhibitory roles of these cells on AML. (A) MSCs promote AML cell survival through the secretion of cytokines IL-6 and IL-8, leading to increased BCL-2 and activation of C-myc and Notch in AML cells. Additionally, MSCs can enhance AML cell survival by hyper methylating PITX2 and HOXB6 and hypomethylating HOXA3 and HOXA5. On the other hand, MSC-derived EVs can activate pro-apoptotic genes (Bid and Bax) and reduce BCL-2. Conversely, AML cells secrete IL-6 and TNF-α, which increase surface markers and chemokines, including CD271, CD49e, CD44, CXCL1, CXCL8, and CXCL12, on MSCs. (B) Leukemia cells secrete IL-6 and GM-CSF, inducing the differentiation of MSCs into MDSCs. Leukemic cells also upregulate the expression of PDL-1 and CTLA4, ultimately leading to the inhibition of T cells and immune evasion of AML cells, which plays an inhibitory role in AML cell proliferation and survival. (C) MSCs support AML cells by affecting various immune system cells. Through the secretion of IDO on T cells, MSCs decrease tryptophan in these cells. By secreting PGE-2 on NK cells, they reduce INF-γ levels in the tumor microenvironment. Additionally, the secretion of IL-10 and TGF-β increases Treg cells, which suppress NK and CD8 + T cells, contributing to greater AML cell survival. (D) MSCs exert various effects by differentiating into cells such as macrophages, DCs, and adipocytes. Macrophages and DCs play inhibitory roles, while adipocytes support AML cells by reducing METTL3. MSCs also decrease the WNT signaling pathway in the tumor microenvironment by releasing the DKK-1 protein, leading to cell cycle arrest through decreased C-myc and CyclinD2 and increased P21CIP1 and P27KIP1. Moreover, MSCs release exosomes that elevate ROS levels and reduce lncRNAs, including HOTAIR, H19, and MALAT4, thereby suppressing leukemia cells. Abbreviation: BCL-2, B-cell lymphoma 2; PITX2, Paired-like Homeodomain Transcription Factor 2; EVs, Extracellular Vesicles; Bid, BH3 Interacting Domain Death Agonist; Bax, BCL-2 Associated X Protein; MDSCs, Myeloid-Derived Suppressor Cells; PDL-1, Programmed Death-Ligand 1; CTLA4, Cytotoxic T-Lymphocyte-Associated Protein 4; IDO, Indoleamine 2,3-Dioxygenase; PGE-2, Prostaglandin E2; METTL3, Methyltransferase-Like Protein 3; DKK-1, Dickkopf-Related Protein 1; P21CIP1, Cyclin-Dependent Kinase Inhibitor 1A; P27KIP1, Cyclin-Dependent Kinase Inhibitor 1B; ROS, Reactive Oxygen Species; lncRNAs, Long Noncoding RNAs; HOTAIR, HOX Transcript Antisense RNA; MALAT1, Metastasis-Associated Lung Adenocarcinoma Transcript 1

Automatic matches of the figure's words to Homo sapiens gene names (unchecked): MSC, HOXB6, HOXA3, BAX, BID, CD44, CTLA4, CD80, CXCL12, CXCL1, CCND2, METTL3, H19
